MNXR178174: NARQ-RXN.c

Reaction: ATP + NARQ-MONOMER = ADP + PHOSPHO-NARQ
Not balanced or not checked.
Compounds:
- ATP (MNXM3; chebi:30616), C10H12N5O13P3, charge -4, SMILES NC1=NC=NC2=C1N=CN2[C@@H]1O[C@H](COP(=O)([O-])OP(=O)([O-])OP(=O)([O-])[O-])[C@@H](O)[C@H]1O
- NARQ-MONOMER (MNXM588042; seedM:cpd29419)
- ADP (MNXM40333; chebi:456216), C10H12N5O10P2, charge -3, SMILES NC1=NC=NC2=C1N=CN2[C@@H]1O[C@H](COP(=O)([O-])OP(=O)([O-])[O-])[C@@H](O)[C@H]1O
- PHOSPHO-NARQ (MNXM680537; seedM:cpd29511)

The same reaction in each source database:
- ModelSEED rxn28030 (NARQ-RXN.c): ATP + NARQ-MONOMER = ADP + PHOSPHO-NARQ
